Automatic matches of the figure's words to Homo sapiens gene names (unchecked): CCL8, CXCL8, CD4, CXCR2, HIF1A, IL10, IL1B, GPX4, CDH1, SNAI1, VIM, PINK1, PTEN, PRKN, SLC25A28, SLC25A37, PCNA, CXCL10

Caption: Mechanisms of a potential third agent in combination with DDI. PCNAis combined with DI could hold promise in cancer therapy by disrupting immune evasion and enhancing immune responses. Targeting PCNA with APIM-peptide affects key signaling pathways like PI3K/Akt and MAPK, which are involved in metastasis. In monocytes, APIM-peptide reduces Akt phosphorylation and cytokine secretion (e.g., CXCL10, IFN-β) after TLR stimulation. Additionally, 2α-hydroxyursolic acid inhibits PCNA expression in breast cancer cells, regulating the p38/MAPK pathway to reduce proliferation and promote apoptosis. HDACis enhance tumor antigen expression and immune-related genes, making tumor cells more visible to the immune system. When combined with DDI, such as PD-1/CTLA-4 inhibitors, HDACis like entinostat (ENT) and azacytidine (AZA) improve immune cell activity, reduce metastasis, and decrease immunosuppressive cells (e.g., FoxP3 + Tregs and G-MDSCs). HDACis also modulate tumor-infiltrating cell phenotypes and gene expression pathways, further boosting immune responses. Additionally, inhibiting HDAC3 suppresses the CXCL8/CXCR2 axis, enhancing the efficacy of immune checkpoint inhibitors (ICIs). CAi like SLC-0111 has shown promise in preclinical models of breast and brain cancer by inhibiting tumor growth and metastasis. In HCC, combining CAIi with anti–PD-1 antibodies enhanced therapeutic efficacy by reducing metastasis and improving survival. CAis like Tiliroside also restore immune cell function and reduce tumor progression. In triple-negative breast cancer, SLC-0111 increased pH shifts in the tumor microenvironment, sensitizing tumors to immune checkpoint blockade (ICB). Additionally, combining CAi with glutamine metabolism disruption promotes ferroptosis. CAIX-targeted CAR-T cells and combination therapies further enhance immune responses in solid tumors. ncRNAs can regulate the immune microenvironment and immune checkpoints to exert anti-tumor effects. For example, piR-823 promotes the degradation of PINK1, triggering a Warburg effect and inflammasome activation, which sensitizes tumors to DDI. Additionally, miR-149-3p downregulates PD-1, TIM-3, and BTLA, preventing tumor immune escape and enhancing T-cell function. MTL-CEBPA, a small activating RNA (saRNA), reduces the immunosuppressive effects of myeloid cells and boosts ICI efficacy by upregulating C/EBP-α
Paper: Transforming cancer immunotherapy: integration of distinct immune-based approaches as redefined dual immunotherapy with potential third-sensitizer. Yuqian Wang, et al. Exp Hematol Oncol. 2025;14(NA). PMC12482737, F9
Pathway figure: A potential third agent in combination with DDI
